# HMO1 regulon

Organism: Candida albicans SC5314
Source: YEASTRACT+
Targets: 942 genes: 942 with DNA binding evidence, 0 with expression evidence, 0 with both
Sign: positive means that the factor raises the gene's expression

Chip-on-chip (direct evidence; Lavoie 2010, PMID 20231876). Strain SC5314. Condition: Control. Genes bound (942):
AAT1, ACB1, ACS1, ADAEC, ADH5, ADK1, ADP1, AGT1, AGE2, AGO1, AHP2, ALD6, ALT1, AMS1, APE3, APM4, APT1, ARF3, ARG2, ARG83, ARP4, ARP8, ASF1, ATM1, ATO1,
ATO10, ATO2, ATO9, AUR1, AVT4, AXL1, AXL2, BAT22, BBC1, BCR1, BGL2, BMT4, BMT7, BNI1, BNI4, BOI2, BUB3, BUD14, BUD2, BUL1, C1_00090W_A, C1_00210C_A, C1_00540C_A, C1_00760W_A, C1_00830W_A,
TRI1, C1_01130W_A, GAC1, C1_01150C_A, C1_01710W_A, C1_01840C_A, C1_01850C_A, C1_01950C_A, C1_02320C_A, C1_02330C_A, C1_02370C_A, C1_02380C_A, C1_02430C_A, C1_02440C_A, C1_02450C_A, C1_02850W_A, C1_02970W_A, C1_03140W_A, C1_03370W_A, C1_03460C_A, C1_03470C_A, C1_03870C_A, C1_03880C_A, IFD1, C1_04180W_A,
C1_04580C_A, C1_04600C_A, C1_04780C_A, C1_04960C_A, C1_04970W_A, C1_04990C_A, C1_05010C_A, C1_05150C_A, C1_05160C_A, C1_05180C_A, C1_05540C_A, C1_05890W_A, C1_05900W_A, C1_06000W_A, SKY1, C1_06250W_A, C1_06400C_A, C1_06410W_A, C1_06420C_A, C1_06430C_A, C1_06440C_A, C1_06980C_A, C1_07040C_A, RTT102, C1_07100C_A,
C1_07160C_A, C1_07210C_A, C1_07220W_A, C1_07780W_A, OSH2, C1_08340C_A, YPK1, C1_08780W_A, C1_09000W_A, MNN47, C1_09840C_A, CUB1, C1_10190W_A, C1_10310W_A, C1_10320W_A, C1_10350C_A, C1_10360C_A, C1_10440W_A, C1_10510W_A, C1_10520W_A, C1_11080W_A, C1_11250W_A, C1_11270W_A, C1_11320C_A, C1_11740W_A,
C1_11850W_A, C1_12350W_A, C1_12430W_A, C1_12740W_A, C1_12800W_A, C1_12830C_A, C1_12840W_A, C1_12860C_A, C1_12900W_A, C1_12920C_A, C1_13130C_A, C2_01190C_A, C2_01220W_A, C2_01240C_A, C2_01250W_A, NRI1, C2_01420C_A, C2_01740C_A, C2_01750C_A, C2_01760C_A, C2_01930C_A, C2_02020W_A, C2_02550C_A, C2_03020C_A, C2_03210W_A,
C2_03340W_A, C2_03500W_A, C2_04620W_A, C2_04670W_A, C2_04740C_A, C2_04750W_A, C2_05380W_A, C2_05590C_A, C2_05640W_A, C2_05750W_A, C2_05770W_A, C2_06430C_A, C2_06520C_A, C2_06530W_A, SKY2, C2_06620W_A, C2_06740W_A, C2_06800C_A, C2_07740W_A, C2_07860W_A, C2_08380C_A, C2_08390W_A, C2_08420W_A, C2_08510W_A, C2_08530C_A,
C2_08580W_A, C2_08620W_A, C2_08700C_A, C2_08910C_A, C2_08920W_A, C2_09070C_A, C2_09110C_A, C2_09180W_A, C2_09240C_A, C2_09510C_A, C2_09570C_A, C2_09590C_A, C2_09600C_A, C2_09670C_A, C2_09680W_A, C2_09810C_A, C2_09820W_A, C2_09960W_A, C2_10010C_A, C2_10020C_A, C2_10060C_A, C2_10070W_A, C2_10120W_A, C2_10130W_A, UBP8,
ECS1, C2_10160W_A, MET32, C2_10330C_A, C2_10470C_A, C3_00150W_A, C3_00730W_A, C3_00790W_A, C3_01150C_A, C3_01180C_A, C3_01190C_A, C3_01540W_A, C3_01560W_A, C3_01590W_A, C3_01680C_A, C3_01690W_A, C3_01940C_A, C3_01950C_A, PSP2, C3_02180C_A, C3_02260C_A, YSY6, C3_02620C_A, C3_02630C_A, C3_02660W_A,
C3_02710W_A, C3_02720W_A, C3_02790W_A, NSG2, C3_03130C_A, MSL5, C3_03370C_A, C3_03380W_A, C3_03410C_A, C3_03430C_A, C3_03460C_A, C3_03620C_A, C3_03780W_A, C3_03860W_A, QCR6, C3_04230W_A, C3_04410C_A, C3_04420W_A, C3_04590W_A, NUS1, C3_05250C_A, C3_05410W_A, RTK1, C3_05450C_A, C3_05460W_A,
C3_05660C_A, C3_05750C_A, C3_05760W_A, C3_05900W_A, C3_06140W_A, C3_06290W_A, C3_06610W_A, C3_06670C_A, C3_06680C_A, C3_06700C_A, C3_06710W_A, C3_06800C_A, C3_06810W_A, IML3, DRS2, C3_07280C_A, C3_07290W_A, C3_07430W_A, C3_07490W_A, C4_00470C_A, C4_00700C_A, C4_00710W_A, C4_00730C_A, C4_00740W_A, C4_00750C_A,
C4_00950C_A, C4_01280C_A, C4_01290W_A, C4_01300W_A, C4_01470W_A, C4_01930C_A, C4_02260C_A, C4_02400C_A, C4_02420C_A, C4_02430W_A, C4_03050C_A, DNF3, C4_03170W_A, C4_03290W_A, C4_03320W_A, C4_03750C_A, C4_03760W_A, C4_03810W_A, C4_03830W_A, C4_03880W_A, C4_03990C_A, C4_04180C_A, SAK1, C4_04660C_A, C4_04670C_A,
C4_04800W_A, C4_05080C_A, C4_05310W_A, C4_05340W_A, C4_05350W_A, C4_05390W_A, C4_05400C_A, C4_05440C_A, C4_05590W_A, C4_05850C_A, C4_05860W_A, C4_05870C_A, C4_06140C_A, C4_06150C_A, C4_06280C_A, C4_06370C_A, SYF1, C4_06420W_A, C4_06850C_A, C4_06860C_A, C4_07220C_A, C5_00040C_A, C5_00390C_A, C5_00400C_A, C5_00510W_A,
C5_00600C_A, C5_00750C_A, C5_00760W_A, C5_00780C_A, C5_00850C_A, C5_01090C_A, C5_01110W_A, C5_01260W_A, C5_01900C_A, C5_02280C_A, OPY1, SRG1, C5_02510C_A, C5_02520W_A, C5_02660C_A, C5_02780W_A, C5_03120W_A, C5_03140C_A, C5_03150W_A, C5_03210C_A, C5_03260C_A, C5_03470C_A, C5_03480C_A, C5_03690W_A, C5_03880C_A,
CSU52, C5_03920C_A, C5_03930C_A, C5_04140W_A, C5_04300C_A, C5_04310W_A, C5_04410C_A, C5_04420W_A, C5_04940W_A, C5_05060C_A, C5_05180W_A, C5_05440C_A, C6_00290W_A, C6_00490W_A, C6_00700C_A, C6_00710W_A, C6_00800C_A, C6_00810C_A, C6_00890W_A, C6_00930C_A, C6_00940C_A, C6_01450C_A, C6_01460C_A, C6_01520W_A, C6_01550C_A,
C6_01590W_A, C6_01750C_A, C6_01780C_A, SLM2, C6_02150C_A, C6_02160W_A, C6_02330W_A, C6_02660C_A, C6_02680W_A, C6_02810C_A, C6_02980C_A, C6_02990W_A, C6_03150C_A, C6_03240W_A, C6_03360C_A, C6_03370W_A, C6_03550C_A, C6_03780C_A, C6_03800C_A, PHO80, C6_03950C_A, C6_03960W_A, C6_03990C_A, C6_04080W_A, C6_04100W_A,
C6_04190C_A, C6_04230W_A, C6_04280W_A, C6_04300W_A, C7_00760C_A, C7_00770W_A, C7_00920C_A, MSC3, C7_01100C_A, C7_01130C_A, C7_01150W_A, C7_01380W_A, C7_01390W_A, C7_01500W_A, C7_01510W_A, C7_01690W_A, C7_01700W_A, C7_01910C_A, C7_01940C_A, C7_01950W_A, C7_02130W_A, C7_02220C_A, C7_02280W_A, C7_02290W_A, C7_02480W_A,
LSM4, C7_02660C_A, C7_02670W_A, C7_02850W_A, C7_03260C_A, C7_03310W_A, C7_03410C_A, C7_03460W_A, C7_03470W_A, C7_03480W_A, C7_03780C_A, C7_03850W_A, C7_03860W_A, C7_04210C_A, C7_04310C_A, CAN1, CAN3, CAS4, CBF1, CCC1, CCE1, CCN1, CCT2, CCT7, CDC27,
CDC28, CDC34, CDC39, CDC45, CDL1, CDR11, CEK1, CHO1, CHS7, CHS8, CHT2, CHT4, CIRT4B, CIS2, CLB2, CLN3, COI1, CRH12, CR_00010C_A, CR_00040C_A, CR_00280C_A, CR_00290W_A, CR_00310C_A, CR_00380W_A, CR_00420W_A,
CR_00880W_A, CR_01250C_A, CR_01280C_A, CR_01510C_A, CR_02030C_A, CR_02380C_A, CR_02390W_A, CR_02670C_A, CR_02680W_A, CR_02690W_A, CR_02700W_A, CR_03220C_A, CR_03230W_A, CR_03780C_A, CR_03930C_A, CR_04310C_A, CR_04330W_A, CR_04500C_A, CR_05500C_A, CR_05680C_A, MDM36, CR_05760C_A, CR_05770W_A, CR_05970C_A, CR_06040W_A,
CR_06060W_A, CR_06070W_A, CR_06380C_A, CR_06450W_A, CR_06500C_A, CR_06770C_A, CR_07140C_A, CR_07500W_A, CR_07540C_A, CR_07640C_A, CR_07680C_A, CR_07690W_A, CR_07780W_A, CR_07840C_A, CR_07850W_A, CR_07870W_A, CR_07910C_A, CR_07920W_A, CR_08260C_A, CR_08480C_A, CR_09230C_A, CR_09240C_A, CR_09330C_A, UBC7, CR_09390C_A,
CR_09410W_A, CR_09560C_A, CR_09570W_A, CR_09700W_A, CTA7, CTA9, CTF1, CTM1, CTP1, CUE5, CUP1, CUP9, CWH43, CYC1, CYP1, DAK2, DAL4, DAL52, DBR1, DCW1, DHH1, DJP1, DOG1, DOT1, DPP3,
DSE1, DUR4, ECM21, ECM22, ECM25, EFG1, ELA1, EMP24, ERG11, ERG25, ERG26, ERG3, ERG5, ERG6, ERG9, EXO1, FAA21, FAV1, FCY21, FEN1, FEN12, FET31, FET33, FGR18, FGR23,
FGR27, FGR29, FGR3, FGR37, FGR38, FGR47, FGR6-1, FGR6-10, FGR6-3, FGR6-4, FKH2, FMO1, FMP27, FOL1, FOX3, FTR2, FUN31, FUR4, GAL1, GAP2, GAP5, GAP6, GAT1, GCA1, GCF1,
GCN5, GCS1, GDB1, GFA1, GGA2, GIG1, GIS2, GIT1, GLC3, GLC7, GLK1, GLK4, GLN1, GLX3, GLY1, GOR1, GPD1, GPH1, GPM2, GPR1, GPX2, GRE2, GRE3, GRP2, GSC1,
GSY1, GTR1, GTT11, GUT2, GYP2, HAP41, HBR2, HEM13, HEM3, HEM4, HGT1, HGT14, HGT17, HGT4, HGT5, HHF22, HHT2, HMS1, HNM1, HOF1, HOL4, HOM3, HOS2, HRQ2, HSL1,
HSM3, HSP60, HSP70, HSP90, HST7, HTA2, HXK2, HYM1, HYR1, HYS2, IDP2, IFF4, IFF8, IFF9, IFG3, IFH1, IHD2, ILV2, IML2, IMP2, INN1, INO2, IPK1, IPK2, IPL1,
IPP1, IPT1, KCH1, KEX2, KGD2, KIC1, KIS2, KNS1, KRE1, KRE62, KRE9, KTR4, LAP41, LIG4, LIP8, LKH1, LSC1, LSC2, LSP1, LYS1, LYS142, LYS144, LYS4, MAF1, MAK32,
MAL31, MCM1, MCU1, MDH1-3, MDL2, MDM34, MEP1, MET28, MEU1, MHP1, MIG1, MMS22, MNN12, MON2, MP65, MRP7, MRPS9, MRS4, MSB2, MSI3, MSN5, MSS4, MSW1, MUM2, MYO1,
MYO5, NAM7, NAP1, NCP1, NDE1, NRG1, NRM1, NUP84, OLE1, OP4, OPT1, OPT6, ORM1, OSM1, OSM2, OYE23, PAM16, PAM18, PCL2, PCL5, PDC11, PDE1, PDE2, PDI1, PDR16,
PEP8, PET127, PET9, PEX1, PEX11, PEX17, PEX7, PFK1, PFY1, PGA11, PGA15, PGA23, PGA30, PGA54, PGA56, PGA58, PGA59, PGA62, PGM2, PHA2, PHM5, PHO23, PHO89, PHR1, PHR2,
PIN4, PLB3, PMA1, PMC1, POS5, POX1, PPG1, PPH21, PRD1, PRI2, PRO2, PSF1, PTC4, PTC6, PTC8, PTK2, PTP2, PTP3, PTR22, PUF3, RAD23, RAD54, RAD57, RAD7, RAT1,
RAV2, RBK1, RBT4, RBT7, RCA1, RCH1, REG1, RGT1, RHB1, RHD1, RHO2, RIM15, RLP24, RMT2, RNH35, RNR22, ROB1, ROT1, RPC31, RPD31, RPF1, RPG1A, RPL11, RPL17B, RPL3,
RPN1, RPS14B, RPS8A, RPT6, RRS1, RSN1, RSP5, RTA2, RTA3, RTF1, RTS1, RTT109, RVS162, RXT3, SAM51, SAP10, SAP9, SCS7, SDS24, SEC12, SEC14, SES1, SET3, SFU1, SGE1,
SHA3, SIM1, SIR2, SIT1, SLC1, SMC3, SMT3, SNF5, SNG3, SOD6, SOK1, SOL1, SOL3, SOU2, SPE2, SPR3, SPT6, SRB8, SRR1, SSD1, SSH1, SSK1, SSO2, STE13, STE23,
STF2, STP1, STP4, STV1, SUN41, SUR2, SUR7, SUT1, SWD1, SWD2, SWE1, SWI4, SWR1, SYN8, SYS3, TAF145, TEF2, TEF4, TGL99, TIF4631, TLO1, TOP1, TOS1, TPI1, TPO3,
TPO4, TPS2, TRM1, TRM12, TRR1, TRS20, TRX1, TRY3, TRY5, TSC11, TSC2, TSR1, UBA2, UCF1, UGA6, UGP1, URA3, URA7, VAC8, VAN1, VAS1, VCX1, VID21, VPS36, WOR2,
WOR3, WSC1, WSC2, YOX1, YPS7, YTH1, YWP1, ZCF10, ZCF13, ZCF18, ZCF21, ZCF23, ZCF31, ZCF6, ZDS1, ZPR1, ZWF1

Systematic name: CR_05670C_A
Product: Hmo1p
